halorhodopsin
KEGG ortholog K04642
Symbol: hop

[Functional classification]
KEGG Orthology (KO) > Brite Hierarchies > Protein families: signaling and cellular processes > G protein-coupled receptors
G protein-coupled receptors > Others > Others > Bacterial rhodopsin

[Cross-references]
COG: COG5524
TC: 3.E.1.2

[References]
Blanck A and Oesterhelt D. The halo-opsin gene. II. Sequence, primary structure of halorhodopsin and comparison with bacteriorhodopsin. EMBO J 6:265-73 (1987) PMID:15981336
